MIR3651 (Homo sapiens): relations recorded in Comparative Toxicogenomics Database

MIR3651 is affected by Licochalcone B [PMID 33647349]; chenodeoxycholic acid [PMID 27174168]; cyclosporin A [PMID 27989131]; hydrogen peroxide [PMID 26339600]; hydroquinone [PMID 28733890]; sodium arsenite [PMID 28972549, 34032870].